5 reactions in ModelSEED biochemistry, ordered through shared intermediates.

1. O2 + L-Cysteine => H+ + 3-Sulfinoalanine
  L-Cysteine:oxygen oxidoreductase, rxn00645; EC 1.13.11.20
2. H+ + 3-Sulfinoalanine => CO2 + Hypotaurine
  3-Sulfino-L-alanine carboxy-lyase, rxn01784; EC 4.1.1.15, 4.1.1.29
3. H+ + L-Cysteate => CO2 + Taurine
  3-Sulfo-L-alanine carboxy-lyase (taurine-forming), rxn01231; EC 4.1.1.-, 4.1.1.15, 4.1.1.29
4. NADH + H+ + Taurine => H2O + NAD + Hypotaurine
  hypotaurine:NAD+ oxidoreductase, rxn01230; EC 1.8.1.3
5. NADH + H+ + L-Cysteate => H2O + NAD + 3-Sulfinoalanine
  R02434, rxn01758

The MetaCyc pathway above is taurine biosynthesis I.
Classes: Taurine Biosynthesis; Sulfur-Containing Secondary Compound Biosynthesis; Secondary Metabolite Biosynthesis